Proposed resisting the excitability toxicity signaling pathways triggered by ICT in ischemic neurons
Icaritin Alleviates Glutamate-Induced Neuronal Damage by Inactivating GluN2B-Containing NMDARs Through the ERK/DAPK1 Pathway. Song Liu, et al. Front Neurosci. 2021;15:525615. PMC7937872, F7

Schematic representation of the proposed resisting the excitability toxicity signaling pathways triggered by ICT in ischemic neurons. ICT activates GPR30-ERK pathways, and phosphorylated ERK up-regulate the phosphorylated DAPK1, which prevent the phosphorylation of GluN2B and the activation of GluN2B-containing NMDAR.

Possible Homo sapiens genes, matched automatically to the figure's text: EGFR, GPER1, EGF, SRC
